Biosynthesis of lactocin S in Lactobacillus sakei

Organism: Lactobacillus sakei (NCBI taxon 1599)
Biosynthetic class: ribosomal, RiPP (RiPP type Lanthipeptide)
Locus: Z54312.2
Annotation: completeness unknown, quality questionable.

Compounds
lactocin S: C173H264N42O46S3, 3761.8772 Da; SMILES CSCCC(NC(=O)C(C)NC(=O)C(NC(=O)C(C)NC(=O)C(NC(=O)C(C)NC(=O)C(C)NC(=O)C(CC(C)C)NC(=O)C(NC(=O)C1CCCN1C(=O)C(\NC(=O)C(C)=O)=C/C)C(C)C)C(C)C)C(C)C)C(=O)NC(CCC(O)=O)C(=O)NC(CC(C)C)C(=O)NC(CC(C)C)C(=O)N1CCCC1C(=O)NC(C(C)O)C(=O)NC(C)C(=O)NC(C)C(=O)NC(C(C)C)C(=O)NC(CC(C)C)C(=O)NC(CC1=CC=C(O)C=C1)C(=O)NC1CSCC(NC(=O)CNC(=O)C(C)NC(=O)C(NC(=O)C(CC(O)=O)NC1=O)C(C)C)C(=O)NC(CC1=CC=CC=C1)C(=O)NC(CCCCN)C(=O)NC(CC1=CC=C(O)C=C1)C(=O)NC1CSCC(NC(=O)C(CC2=CNC=N2)NC(=O)C(CC2=CNC=N2)NC(=O)C(CCCCN)NC(=O)C(C)NC1=O)C(O)=O; database ids npatlas:NPA09670

Genes, in cluster order
CAC33833.1 (78 aa, + strand): hypothetical protein
CAC33834.1 (116 aa, + strand): hypothetical protein
CAC33835.1 (133 aa, - strand): hypothetical protein
CAC33836.1 (83 aa, - strand): hypothetical protein
tnp1519L (CAC33837.1; 226 aa, + strand): putative IS1519L transposase
tnp1516delC (CAC33838.1; 151 aa, + strand): hypothetical protein. predicted role: other
tnp1516delN (CAC33839.1; 271 aa, + strand): putative protein. predicted role: other
lasY (CAC33840.1; 300 aa, - strand): hypothetical protein. predicted role: transport
lasX (CAC33841.1; 285 aa, - strand): putative Rgg-type transcriptional regulator. predicted role: biosynthetic, additional; domains TIGR01716
lasA (CAA91109.1; 68 aa, + strand): pre-lactocin S
lasM (CAA91110.1; 925 aa, + strand): hypothetical protein. predicted role: biosynthetic; domains DUF4135, LANC_like
lasN (CAA91111.1; 239 aa, + strand): hypothetical protein
lasT (CAA91112.1; 535 aa, + strand): ABC transporter. predicted role: transport
lasU (CAA91113.1; 93 aa, + strand): hypothetical protein
lasV (CAA91114.1; 125 aa, + strand): hypothetical protein
lasP (CAA91115.1; 266 aa, + strand): serine protease. predicted role: biosynthetic, additional; domains Peptidase_S8
lasJ (CAA91116.1; 57 aa, + strand): hypothetical protein
lasW (CAA91117.1; 414 aa, + strand): hypothetical protein
tnp1519R (CAC33842.1; 228 aa, + strand): putative IS1519R transposase

References: PMID 7521995, PMID 7961627, PMID 9079878, PMID 10832642, PMID 11823212